One subsystem of OptFlux repository model iCAC490, a genome-scale metabolic model of Clostridium acetobutylicum ATCC 824: 3 reactions and 3 genes.

reaction | equation | compartment | EC | gene rule | PMID
L-Isoleucine:tRNA(Ile) ligase (AMP-forming) | ATP + 0.74 H+ + L-Isoleucine + tRNA(Ile) <-> Diphosphate + AMP + L-Isoleucyl-tRNA(Ile) | cytoplasm | 6.1.1.5 | CAC3038 | -
L-Leucine:tRNA(Leu) ligase (AMP-forming) | ATP + 0.75 H+ + L-Leucine + tRNA(Leu) <-> Diphosphate + AMP + L-Leucyl-tRNA | cytoplasm | 6.1.1.4 | CAC0646 | -
L-Valine:tRNAVal ligase (AMP-forming) | ATP + 0.75 H+ + L-Valine + tRNA(Val) <-> Diphosphate + AMP + L-Valyl-tRNA(Val) | cytoplasm | 6.1.1.9 | CAC2399 | -

Genes: CAC3038, CAC0646, CAC2399

Subsystem: valine, leucine and isoleucine biosynthesis